CDGSH iron sulfur domain-containing protein 1 (gene CISD1, UniProt Q3ZBU2, BMDBP01938)

Organism: Bos taurus
Type: enzyme
EC: 2.6.1.3
General function: Involved in 2 iron, 2 sulfur cluster binding
Specific function: Plays a key role in regulating maximal capacity for electron transport and oxidative phosphorylation. May be involved in Fe-S cluster shuttling and/or in redox reactions (By similarity).

Associated metabolites:
Iron